Tmprss11d (MGI:MGI:2385221)
Organism: Mus musculus
Type: Gene Ontology causal activity model

Annotated activities:
- Tmprss11d acts causally upstream of or within symbiont entry into host cell [PMID 29976755]
- Tmprss11d has serine-type peptidase activity [PMID 29976755]